CHD3: pathway-derived functional interactions
Reactome functional interaction network. Organism: Homo sapiens.

CHD3 acts on [activation] TAF1A, TAF1B, TAF1C, TAF1D, TBP, UBTF.
CHD3 acts on [catalysis, same complex, shared input] H3-3A, H3C1, H3C15, H4C1.
CHD3 inhibits (-) and is acted on by [activation, inhibition, same complex, shared input] EBF2, HNRNPU.
CHD3 inhibits (-) and is acted on by [activation, inhibition] ATF2, EGR1, MAF1, PPARG, PPARGC1A, RXRA, TP53.
CHD3 is acted on by [catalysis] ZBED1.
CHD3 is acted on by [expression control] BATF, EBF1.
CHD3 is functionally linked, without direction, to [same complex, same reaction, shared input] CHD4, HDAC1, HDAC2, MBD3, MTA2, RBBP4, RBBP7, ZNF423.
CHD3 is functionally linked, without direction, to [same complex, same reaction] MTA1, MTA3.
CHD3 is functionally linked, without direction, to [same complex, shared input] ACTB, ACTL6A, ARID1A, ARID1B, BCL7A, BCL7B, BCL7C, C19ORF84, DNMT3A, DNMT3L, DPF1, DPF2, DPF3, EHMT2, ERCC6, GATA1, GATAD2A, GATAD2B, MBD2, MBD3L2, PIWIL4, SALL4, SMARCA2, SMARCA4, SMARCB1, SMARCC1, SMARCC2, SMARCD1, SMARCD2, SMARCD3, SMARCE1, SPOCD1, SS18, SS18L1, TRIM28, TTF1, ZFPM1, ZNF93.
CHD3 is functionally linked, without direction, to [same complex] NY-CO-41.
CHD3 is functionally linked, without direction, to [same reaction] ARID4A, ARID4B, BRMS1, HDAC3, HDAC5, HDAC7, HMG20B, JUN, KDM1A, MECOM, NR2E1, PHF21A, RCOR1, REST, SAP18, SAP30, SAP30L, SNAI1, SNAI2, SUDS3.
CHD3 is functionally linked, without direction, to [shared input] PRMT5, SUMO1, UBE2I, WDR77.